CYP97A3, protein LUTEIN DEFICIENT 5 (Arabidopsis thaliana)
==========================================================

Lipid-related gene in the LIPID MAPS Proteome Database (LMP011122). Gene ID 840067. UniProt Q93VK5.

Synonyms: cytochrome P450; F5M6.19; F5M6_19; family 97; LUT5; LUTEIN DEFICIENT 5; polypeptide 3; subfamily A
Alternate names: protein LUTEIN DEFICIENT 5
EC Number: 1.14.-.-
Summary: Encodes a protein with β-ring carotenoid hydroxylase activity.
Cofactor: Name=heme; Xref=ChEBI:CHEBI:30413; Evidence={ECO:0000250};
Disruption Phenotype: Accumulation of alpha-carotene and alpha- cryptoxanthin. Triple mutant CYP97A3-BCH1-BCH2 has a highly retarded growth. {ECO:0000269 PubMed:16492736, ECO:0000269 PubMed:16890225}.
Function: Heme-containing cytochrome P450 involved in the biosynthesis of xanthophylls. Specific for beta-ring hydroxylation of alpha- and beta-carotene. Has also a low activity toward the epsilon-rings of alpha-carotene. The beta-ring of alpha-carotene is the preferred substrate in planta. {ECO:0000269 PubMed:16492736, ECO:0000269 PubMed:16890225, ECO:0000269 PubMed:19147649}.
Similarity: Belongs to the cytochrome P450 family. {ECO:0000305}.
Subcellular Location: Plastid, chloroplast membrane {ECO:0000269 PubMed:20061580}.
KEGG pathways: Carotenoid biosynthesis
Reactome pathways: Eicosanoids; Miscellaneous substrates
GO function: carotene beta-ring hydroxylase activity (IMP); heme binding (IEA); iron ion binding (IEA); oxidoreductase activity, acting on paired donors, with incorporation or reduction of molecular oxygen (IEA)
GO process: carotenoid biosynthetic process (IMP); xanthophyll biosynthetic process (IGI)
GO component: chloroplast (IDA); chloroplast envelope (IDA); membrane (IEA)
Domains: Cytochrome P450; Cytochrome P450, E-class, group I; Cytochrome P450, conserved site